MNXR163183: reaction in the MetaNetX namespace

Reaction: Diglucosyl-1,2 dipalmitoylglycerol + UDP = Monoglucosyl-1,2 dipalmitoylglycerol + UDP-alpha-D-glucose
Not balanced or not checked.

The same reaction in each source database:
- BiGG UDMDP: UDP C9H11N2O12P2 + Diglucosyl-1,2 dipalmitoylglycerol = UDPglucose + Monoglucosyl-1,2 dipalmitoylglycerol
